Automatic matches of the figure's words to Homo sapiens gene names (unchecked): THBS4, ATF6, TG

Caption: As a matricellular protein, thrombospondin-4 (Thbs4) pentamers are synthesized in the ER lumen and then transported to the Golgi, where after they traverse the secretory pathway to fuse with the plasma membrane for secretion. Thbs4 can then reside within the extracellular matrix (ECM) or be actively endocytosed and returned to the intracellular compartment by a recycling receptor. In addition to its established extracellular functions, combined studies in the heart and skeletal muscle now reveal that while in the ER, Thbs4 can compete with BiP (GRP78) for binding to the ER-resident transcription factor ATF6α, thereby facilitating ATF6α translocation to the Golgi for processing and subsequent shuttling to the nucleus where it regulates expression of ER stress responsive genes that are also part of the unfolded protein response (UPR). ATF6α induction in cardiac and skeletal muscle, or by overexpression in Tg mice (lower panel) causes a dramatic expansion of the ER and post-ER vesicles, as well as increased vesicular trafficking to the membrane. The ability of Thbs4 to induce ATF6α processing and nuclear trafficking also causes this same ER expansion and augmentation of intracellular vesicular trafficking to the membrane. However, Thbs4 uniquely regulates trafficking of selected integrins and dystrophin-associated glycoprotein complexes (DGC) members to the sarcolemma, thereby enhancing the mechanical stability of the myofiber, such as observed in Thbs4 Tg muscle (middle panel).DOI: http://dx.doi.org/10.7554/eLife.17589.026
Paper: Thrombospondin expression in myofibers stabilizes muscle membranes. Davy Vanhoutte, et al. eLife. 2016;5:e17589. PMC5063588, Figure 9
Pathway figure: How Thbs4 functions as an intracellular regulator of muscle cellular attachment and membrane stability
